Automatic matches of the figure's words to Homo sapiens gene names (unchecked): PTEN, AKT3, PIK3CA, RHEB, EIF4E
Automatic matches of the figure's words to Mus musculus gene names (unchecked): Pten, Akt3, Pik3ca, Strada, Rheb, Eif4e

Caption: The mTOR pathway and epilepsy. A. The mTOR pathway involves two complexes, the rapamycin-sensitive, mTORC1, and the relatively rapamycin-insensitive, mTORC2 (not shown), is regulated by a number of upstream signaling pathways, and activates a series of downstream effectors. Upstream regulators (PI3K/Akt, LKB1/AMPK) modulate the mTOR pathway in response to various physiological stimuli involved in energy, nutrient, and growth regulation. In turn, mTORC1 stimulates downstream signaling mechanisms primarily involved in ribosomal biogenesis (S6K, S6) and protein translation (4E-BP1, eIF4E). Genetic mutations in different components of the mTOR pathway have been identified that cause hyperactivation of mTORC1 and may lead to various disease phenotypes, including epilepsy. B. The mTOR pathway may coordinate multiple mechanisms of epileptogenesis due to diverse causes of epilepsy. mTORC1 may be abnormally activated by a variety of genetic defects or acquired injuries. In turn, mTORC1 hyperactivation may trigger multiple downstream mechanisms of epileptogenesis via regulation of protein synthesis and other cellular processes, such as expression of ion channels, axonal sprouting, oxidative stress, autophagy, neuronal death, and neurogenesis. Inhibition of mTORC1 may represent a rational therapy for multiple types of epilepsy involving abnormal mTOR pathway activation. AMPK - 5' adenosine monophosphate-activated protein kinase; eIF4E, elongation initiation factor 4E; LKB1 - liver kinase B1; mTORC1 - mammalian target of rapamycin complex 1; PI3K - phosphoinositide-3 kinase; PTEN - phosphatase and tensin homolog on chromosome 10; Rheb - Ras homolog enriched in brain; STRADα - STE20-related kinase adapter alpha; S6 - ribosomal protein S6; S6K - ribosomal S6 kinase; TSC1 - tuberous sclerosis complex 1 protein; TSC2 - tuberous sclerosis complex 2 protein; 4E-BP1 - elongation factor 4E binding protein 1.
Paper: A Critical Review of mTOR Inhibitors and Epilepsy: from Basic Science to Clinical Trials. Michael Wong. Expert Rev Neurother. ;13(6):10.1586/ern.13.48. PMC3875463, F1
Pathway figure: MTOR pathway and epilepsy
